lcfA-ysiAB-etfBA
Bacillus subtilis 168, DBTBS 4.1

Genes; Synonyms; Direction; Genome position; function, COG ID and conserved groups, where given
lcfA; -; 2918646..2920328; COG0318IQ; lcfA-BAC
ysiA; -; 2917025..2917609; ysiA-BAC
ysiB; -; 2917166..2917942; COG1024I
etfB; -; 2916378..2917151; COG2086C; etfB-BAC x1559-CLO
etfA; -; 2915365..2916342; COG2025C; etfA-BAC
Operon evidence: Northern blotting (5.1 kb transcript)
Reference: Wipat A, et al. (1996), Raposo MP, et al. (2004), Matsuoka H, et al. (2006), Barabesi C, et al. (2007)
Comments: The internal promoter in front of ysiA and read-through terminators downstream of lcfA and ysiA lead to a 1.8 kb monocistronic lcfA transcript, a 0.7 kb monocistronic ysiA transcript, and a 3.2 kb ysiAB-etfBA transcript.
Binding factor
Regulation; Location; Absolute position; Binding seq.(cis-element); Experimental evidence
CcpA; Negative; ND; 2919898..2919920; AAAATGAAAACGTTATCAATAGT
Miwa Y, et al. (2000): RG
YsiA; Negative; -43:+24; 2918562..2918628; GAATAAACTTGACAAACCTGAAAATCCTTCTTATCATGAAATTATGAATGAATAGTCATTCATTTCT
Matsuoka H, et al. (2006): NB DB PE RG FT RG
SigA; Promoter; -43:+24; 2918562..2918628; GAATAAACTTGACAAACCTGAAAATCCTTCTTATCATGAAATTATGAATGAATAGTCATTCATTTCT
Matsuoka H, et al. (2006): PE NB
Terminator sequence; Absolute position; Position from stop codon; Free energy [kcal/mol]
Downstream of
GAAATCCCGGACTTTAAAAGTCCGGGTTTTTTCATATTTAT >>>>>>>>> <<<<<<<<<
etfA
